Pathway: L-methionine biosynthesis via salvage pathway
Organism: Methylorubrum extorquens (strain CM4 / NCIMB 13688) (Methylobacterium extorquens)

Class: Amino-acid biosynthesis

Sub-pathway: L-methionine from S-methyl-5-thio-alpha-D-ribose 1-phosphate
Step 1 of 6: Methylthioribose-1-phosphate isomerase, gene mtnA (Mchl_0674), UniProt B7KZ66, EC 5.3.1.23
  5-(methylsulfanyl)-alpha-D-ribose 1-phosphate = 5-(methylsulfanyl)-D-ribulose 1-phosphate [RHEA:19989]
  Evidence for the pathway: by sequence model
